# Delta3-Delta2-enoyl-CoA isomerase
EC 5.3.3.8
Class: Isomerases > Intramolecular oxidoreductases > Transposing C=C bonds
Systematic name: (3Z/3E)-alk-3-enoyl-CoA (2E)-isomerase
Also called: ECI (gene name); dodecenoyl-CoA isomerase; dodecenoyl-CoA Delta-isomerase; Delta3-cis-Delta2-trans-enoyl-CoA isomerase; acetylene-allene isomerase; dodecenoyl-CoA Delta3-cis-Delta2-trans-isomerase; dodecenoyl-CoA (3Z)-(2E)-isomerase

## Reaction
- (1) a (3Z)-alk-3-enoyl-CoA = a (2E)-alk-2-enoyl-CoA
- (2) a (3E)-alk-3-enoyl-CoA = a (2E)-alk-2-enoyl-CoA

## Reactions in KEGG
- 3-cis-Dodecenoyl-CoA <=> 2-trans-Dodecenoyl-CoA (R04100)
- cis,cis-3,6-Dodecadienoyl-CoA <=> trans,cis-Lauro-2,6-dienoyl-CoA (R04756)

## Substrates
- (3Z)-alk-3-enoyl-CoA; (3E)-alk-3-enoyl-CoA

## Products
- (2E)-alk-2-enoyl-CoA

## Pathways
- Fatty acid degradation (map00071)

## Comment
- The enzyme participates in the beta-oxidation of fatty acids with double bonds at an odd position. Processing of these substrates via the beta-oxidation system results in intermediates with a cis- or trans-double bond at position C3, which cannot be processed further by the regular enzymes of the beta-oxidation system. This enzyme isomerizes the bond to a trans bond at position C2, which can be processed further. The reaction rate is ten times higher for the (3Z) isomers than for (3E) isomers. The enzyme can also catalyse the isomerization of 3-acetylenic fatty acyl thioesters to 2,3-dienoyl fatty acyl thioesters.

## Orthologs
- Delta3-Delta2-enoyl-CoA isomerase (ECI1_2, K07517): Arabidopsis ECI1, IBR10
- Delta3-Delta2-enoyl-CoA isomerase (ECI1, DCI, K13238): human ECI1
- Delta3-Delta2-enoyl-CoA isomerase (ECI3, HCD1, K18880): Arabidopsis HCD1
- 3-hydroxyacyl-CoA dehydrogenase / enoyl-CoA hydratase / 3-hydroxybutyryl-CoA epimerase / enoyl-CoA isomerase (fadB, K01825): E. coli fadB
- enoyl-CoA hydratase / 3-hydroxyacyl-CoA dehydrogenase / 3,2-trans-enoyl-CoA isomerase (EHHADH, K07514): human EHHADH
- Delta3-Delta2-enoyl-CoA isomerase (ECI2, PECI, K13239): human ECI2; budding yeast ECI1

## History
- EC 5.3.3.8 created 1978, modified 1980, modified 2018

## References
- Stoffel W et al. [The metabolism of unsaturated fatty acid. 3. On the beta-oxidation of mono- and polyene-fatty acids. The mechanism of the enzymatic reaction on delta-3-cis-enoyl-CoA compounds] Hoppe Seylers Z Physiol Chem 339:167-81 (1964) PMID:5830064
- Stoffel W and Ecker W. Delta3-cis,-Delta2-trans-Enoyl-CoA isomerase from rat liver mitochondria. Methods Enzymol 14:99-105 (1969)
- Stoffel W and Grol M. Purification and properties of 3-cis-2-trans-enoyl-CoA isomerase (dodecenoyl-CoA delta-isomerase) from rat liver mitochondria. Hoppe Seylers Z Physiol Chem 359:1777-82 (1978) PMID:738702
- Miesowicz FM and Bloch K. Purification of hog liver isomerase. Mechanism of isomerization of 3-alkenyl and 3-alkynyl thioesters. J Biol Chem 254:5868-77 (1979) PMID:376522
- Engeland K and Kindl H. Purification and characterization of a plant peroxisomal delta 2, delta 3-enoyl-CoA isomerase acting on 3-cis-enoyl-CoA and 3-trans-enoyl-CoA. Eur J Biochem 196:699-705 (1991) PMID:2013292
- Geisbrecht BV et al. Characterization of PECI, a novel monofunctional Delta(3), Delta(2)-enoyl-CoA isomerase of mammalian peroxisomes. J Biol Chem 274:21797-803 (1999) PMID:10419495
- Zhang D et al. Functional characterization of Delta3,Delta2-enoyl-CoA isomerases from rat liver. J Biol Chem 277:9127-32 (2002) PMID:11781327
- Goepfert S et al. Peroxisomal Delta(3),Delta(2)-enoyl CoA isomerases and evolution of cytosolic paralogues in embryophytes. Plant J 56:728-42 (2008) PMID:18657232
